Pathway: AMP biosynthesis via salvage pathway
Organism: Helicobacter hepaticus (strain ATCC 51449 / 3B1)

Class: Purine metabolism

Sub-pathway: AMP from ADP
Step 1 of 1: Adenylate kinase, gene adk (HH_1771), UniProt Q7VFA6, EC 2.7.4.3
  AMP + ATP = 2 ADP [RHEA:12973]
  Location: Cytoplasm
  Function: Catalyzes the reversible transfer of the terminal phosphate group between ATP and AMP. Plays an important role in cellular energy homeostasis and in adenine nucleotide metabolism.
  Evidence for the pathway: by sequence model

Sub-pathway: AMP from adenine
Step 1 of 1: Adenine phosphoribosyltransferase, gene apt (HH_1370), UniProt Q7VGF2, EC 2.4.2.7
  AMP + diphosphate = 5-phospho-alpha-D-ribose 1-diphosphate + adenine [RHEA:16609]
  Location: Cytoplasm
  Evidence for the pathway: by sequence model
